Organism: Homo sapiens

Regulation collected from pathway and interaction resources:
- AR (Androgen receptor) regulates transcription of [this gene product] [HTRIdb; PMID 20610535]
- RELA (Transcription factor p65) induces transcription of [this gene product] [HTRI, HTRIdb, DoRothEA confidence D; PMID 18226221]
- Binding partners, no direction known: GABPA [HINT, HuRI, IntAct; PMID 33961781, 28514442, 32296183]; GORASP2 [HuRI, IntAct; PMID 25416956, 32296183]

Intercellular roles and location: intracellular

Target: GABPB2
Identifier: Q8TAK5
Protein name: GA-binding protein subunit beta-2